MNXR171383: reaction in the MetaNetX namespace

Reaction: adenosine 3'-diphosphate,5'-triphosphate (MNXM1364568) + AMP (MNXM728294) = 2 ATP (MNXM3)
Mass and charge balanced.

The same reaction in each source database:
- Rhea 59820: 2 ATP = adenosine 3'-diphosphate,5'-triphosphate + AMP
